YPL225W (SGD:S000006146)
GO-CAM causal activity model. Organism: Saccharomyces cerevisiae S288C.

Annotated activities:
- CHP1 has misfolded protein binding; input TEF1; input TEF2 [PMID 38360885]
- CHP1 has nascent polypeptide-associated complex binding; part of 'de novo' cotranslational protein folding [PMID 38360885]
- CHP1 has protein folding chaperone; input TEF1; input TEF2; part of 'de novo' cotranslational protein folding [PMID 38360885]
- CHP1 has ribosome binding; part of 'de novo' cotranslational protein folding [PMID 38360885]
- CHP1 has translation elongation factor binding; input TEF1; input TEF2; part of 'de novo' cotranslational protein folding [PMID 38360885]
Other statements:
- CHP1 (located in cytoplasm) [PMID 11914276]